Zfp125 (MGI:MGI:1336211)
GO-CAM causal activity model. Organism: Mus musculus.

Annotated activities:
- Zfp125 has DNA-binding transcription repressor activity [PMID 29320745]
- Zfp125 has chromatin DNA binding [PMID 29320745]
- Zfp125 acts causally upstream of or within lipid metabolic process [PMID 29320745]
- Zfp125 acts causally upstream of or within lipid metabolic process (occurs in liver) [PMID 29320745]
- Zfp125 acts causally upstream of or within negative regulation of DNA-templated transcription [PMID 29320745]
Other statements:
- Zfp125 has no recorded location [GO_REF:0000015]